Organism: Homo sapiens

Receptors in cell-cell communication lists:
CD44 (CD44 antigen): listed by Baccin 2019 (via LIANA), CellChatDB (via LIANA), CellChatDB v2, CellPhoneDB (via LIANA), CellTalkDB, Cellinker (via LIANA), ConnectomeDB2025, EMBRACE (via LIANA), ICELLNET (via LIANA), ICELLNET v2, LIANA consensus, LRdb, NicheNet v1, NicheNet v2, OmniPath ligrecextra, Ramilowski 2015, Raredon 2019, connectomeDB2020, iTALK; [this ligand] signalling; secreted signaling; secreted ligand; literature supported; stimulation; Matrix (assorted); PMID 21907263, 8560266, 10657301, 12377945, 11825898, 39095854, 16713569, 20146103, 20549562
ITGAV (Integrin alpha-V): listed by CellTalkDB, ConnectomeDB2025, EMBRACE (via LIANA), LRdb, NicheNet v1, NicheNet v2, OmniPath ligrecextra, Qiao 2014, Ramilowski 2015, Raredon 2019, connectomeDB2020, iTALK; secreted ligand; literature supported; stimulation; Matrix (assorted); PMID 10835423, 7592829, 16005200, 7537271, 27033701, 16713569
ITGA9 (Integrin alpha-9): listed by CellTalkDB, ConnectomeDB2025, EMBRACE (via LIANA), LRdb, NicheNet v1, NicheNet v2, OmniPath ligrecextra, Qiao 2014, Ramilowski 2015, connectomeDB2020, iTALK; secreted ligand; literature supported; stimulation; PMID 10593924, 16005200, 19417209
ITGB1 (Integrin beta-1): listed by CellTalkDB, ConnectomeDB2025, EMBRACE (via LIANA), LRdb, NicheNet v1, NicheNet v2, OmniPath ligrecextra, Qiao 2014, Ramilowski 2015, connectomeDB2020, iTALK; secreted ligand; literature supported; stimulation; PMID 10593924, 7592829, 16005200, 19417209, 35414038, 39721032, 7537271, 27033701, 8910476
ITGA4 (Integrin alpha-4): listed by CellTalkDB, ConnectomeDB2025, EMBRACE (via LIANA), LRdb, NicheNet v1, NicheNet v2, OmniPath ligrecextra, Ramilowski 2015, connectomeDB2020, iTALK; secreted ligand; literature supported; stimulation; PMID 19417209
ITGA5 (Integrin alpha-5): listed by CellTalkDB, ConnectomeDB2025, EMBRACE (via LIANA), LRdb, NicheNet v1, NicheNet v2, OmniPath ligrecextra, Qiao 2014, Ramilowski 2015, iTALK; literature supported; predicted; stimulation; PMID 7592829, 39721032, 16713569
ITGAV+ITGB3: listed by Baccin 2019 (via LIANA), CellChatDB (via LIANA), CellChatDB v2, CellPhoneDB (via LIANA), CellPhoneDB v5, Cellinker (via LIANA), ICELLNET (via LIANA), ICELLNET v2, LIANA consensus; [this ligand] signalling; secreted signaling; Adhesion by Osteopontin; ligand-receptor; Cell adhesion; PMID 21907263, 24442579, 7532190
ITGB3 (Integrin beta-3): listed by CellTalkDB, ConnectomeDB2025, LRdb, NicheNet v1, NicheNet v2, OmniPath ligrecextra, Qiao 2014, connectomeDB2020; secreted ligand; stimulation; PMID 32196115, 7592829, 16005200, 7537271, 27033701
ITGB5 (Integrin beta-5): listed by CellTalkDB, ConnectomeDB2025, LRdb, NicheNet v1, NicheNet v2, OmniPath ligrecextra, Qiao 2014, connectomeDB2020; secreted ligand; stimulation; PMID 32196115, 7592829, 16005200, 7537271, 27033701
S1PR1 (Sphingosine 1-phosphate receptor 1): listed by Cellinker (via LIANA), EMBRACE (via LIANA), LIANA consensus, LRdb, NicheNet v2, OmniPath ligrecextra, Ramilowski 2015, iTALK; literature supported; PMID 9488656
ITGA4+ITGB1: listed by Baccin 2019 (via LIANA), CellChatDB (via LIANA), CellChatDB v2, CellPhoneDB (via LIANA), Cellinker (via LIANA), ICELLNET (via LIANA), LIANA consensus; [this ligand] signalling; secreted signaling; PMID 21907263
ITGA9+ITGB1: listed by Baccin 2019 (via LIANA), CellChatDB (via LIANA), CellChatDB v2, CellPhoneDB (via LIANA), Cellinker (via LIANA), ICELLNET (via LIANA), LIANA consensus; [this ligand] signalling; secreted signaling; PMID 21907263
ITGA5+ITGB1: listed by Baccin 2019 (via LIANA), CellChatDB (via LIANA), CellChatDB v2, Cellinker (via LIANA), ICELLNET (via LIANA), LIANA consensus; [this ligand] signalling; secreted signaling; PMID 21907263
ITGA8+ITGB1: listed by Baccin 2019 (via LIANA), CellChatDB (via LIANA), CellChatDB v2, Cellinker (via LIANA), ICELLNET (via LIANA), LIANA consensus; [this ligand] signalling; secreted signaling; PMID 21907263
ITGAV+ITGB5: listed by Baccin 2019 (via LIANA), CellChatDB (via LIANA), CellChatDB v2, Cellinker (via LIANA), ICELLNET (via LIANA), LIANA consensus; [this ligand] signalling; secreted signaling; PMID 21907263
ITGAV+ITGB1: listed by Baccin 2019 (via LIANA), CellChatDB (via LIANA), CellChatDB v2, ICELLNET (via LIANA), LIANA consensus; [this ligand] signalling; secreted signaling; PMID 21907263
ITGAV+ITGB6: listed by Baccin 2019 (via LIANA), CellChatDB (via LIANA), CellChatDB v2, Cellinker (via LIANA), LIANA consensus; [this ligand] signalling; secreted signaling; PMID 21907263
ITGA8 (Integrin alpha-8): listed by ConnectomeDB2025, NicheNet v1, NicheNet v2; inferred from the human pair; predicted; PMID 35414038
ITGB6 (Integrin beta-6): listed by ConnectomeDB2025, NicheNet v2, Qiao 2014; PMID 16005200
PTGER4 (Prostaglandin E2 receptor EP4 subtype): listed by CellPhoneDB (via LIANA), CellTalkDB, LIANA consensus; PMID 32103204
CCR8 (C-C chemokine receptor type 8): listed by CellPhoneDB (via LIANA), LIANA consensus
ITGB1+ITGA4: listed by CellPhoneDB v5, ICELLNET v2; Adhesion by Osteopontin; ligand-receptor; Cell adhesion; PMID 1830891, 8970045, 9547293
ITGB1+ITGA9: listed by CellPhoneDB v5, ICELLNET v2; Adhesion by Osteopontin; ligand-receptor; Cell adhesion; PMID 1830891, 8970045, 8910476
F2 (Prothrombin): listed by Qiao 2014
ITGA4+ITGB7: listed by Baccin 2019 (via LIANA)
ITGB1+ITGA5: listed by ICELLNET v2; Cell adhesion; PMID 10673366
ITGB1+ITGA8: listed by ICELLNET v2; Cell adhesion; PMID 9614184
ITGB1+ITGAV: listed by ICELLNET v2; Cell adhesion; PMID 10673366
ITGB5+ITGAV: listed by ICELLNET v2; Cell adhesion; PMID 10673366
NCSTN (Nicastrin): listed by NicheNet v1; predicted
SDC1 (Syndecan-1): listed by NicheNet v1; predicted
VTN (Vitronectin): listed by Qiao 2014

Ligand: SPP1
Protein name: Osteopontin